A glycan

Properties
- Mass: 1026.9
- Composition: (GlcNAc)2 (LAraf)1 (LFuc)1 (Man)2

This glycan is (GlcNAc)2 (LAraf)1 (LFuc)1 (Man)2.
KEGG glycan G06925

Cross-references
- CCSD
- GlyTouCan: G35616PA
- JCGGDB: JCGG-STR012816
